OptFlux repository model iRsp1095: Citrate cycle (TCA cycle)
Organism: an organism that the file does not name
7 reactions.

reaction | equation | compartment | EC | gene rule | PMID
fumarate hydratase | (S)-Malate <=> H2O + Fumarate | cytosol | - | - | -
succinate dehydrogenase | Succinate + Ubiquinone <=> Ubiquinol + Fumarate | cytosol | - | - | -
aconitate hydratase | Citrate <=> Isocitrate | cytosol | - | - | -
isocitrate dehydrogenase | NADP + Isocitrate <=> 2-Oxoglutarate + NADPH + CO2 | cytosol | - | - | -
citrate synthase | Citrate + H + CoA <=> Oxaloacetate + H2O + Acetyl-CoA | cytosol | - | - | -
citrate lyase | Citrate <=> Oxaloacetate + Acetate | cytosol | - | - | -
malate dehydrogenase | NAD + (S)-Malate <=> Oxaloacetate + H + NADH | cytosol | - | - | -